iUMNK88_1353: Murein Recycling
Organism: Escherichia coli UMNK88
38 reactions and 29 genes.

- D-Alanyl-D-alanine + H2O -> 2 D-Alanine in the cytosol. D-alanine-D-alanine dipeptidase (EC 3.4.13.22), encoded by UMNK88_1893. Rhea 20662, 20664; KEGG R07651; MetaNetX MNXR95675.
- H2O + Two disacharide linked murein units, tripeptide crosslinked tetrapeptide (A2pm->D-ala) (middle of chain) -> Two linked disacharide tetrapeptide and tripeptide murein units (uncrosslinked, middle of chain) in the periplasm. Murein D,D-endopeptidase (murein3px4p) (periplasm), encoded by dacB or UMNK88_2881 or UMNK88_2678. MetaNetX MNXR101435.
- Two linked disacharide tetrapeptide and tripeptide murein units (uncrosslinked, middle of chain) -> N-Acetyl-D-glucosamine(anhydrous)N-Acetylmuramyl-tripeptide + N-Acetyl-D-glucosamine(anhydrous)N-Acetylmuramyl-tetrapeptide in the periplasm. Murein lytic transglycosylase (murein4p3p) (periplasm), encoded by UMNK88_1507 or UMNK88_3212 or UMNK88_3661 or UMNK88_5311 or UMNK88_3498 or mltB. MetaNetX MNXR143246.
- N-Acetyl-D-glucosamine(anhydrous)N-Acetylmuramyl-tripeptide + H2O -> L-alanine-D-glutamate-meso-2,6-diaminoheptanedioate + N-Acetyl-D-glucosamine(anhydrous)N-Acetylmuramic acid in the periplasm. N-Acetyl-D-glucosamine(anhydrous)N-Acetylmuramyl-tripeptide amidase (periplasm), encoded by UMNK88_3038 or UMNK88_3501 or UMNK88_5107. MetaNetX MNXR95543.
- L-alanine-D-glutamate-meso-2,6-diaminoheptanedioate [periplasm] + ATP [cytosol] + H2O [cytosol] -> L-alanine-D-glutamate-meso-2,6-diaminoheptanedioate [cytosol] + ADP [cytosol] + H+ [cytosol] + Phosphate [cytosol]. Tripeptide (LalaDgluMdap) transport via ABC system (periplasm), encoded by UMNK88_1667 and UMNK88_1564 and UMNK88_1565 and UMNK88_1566 and UMNK88_1567. MetaNetX MNXR94970.
- L-alanine-D-glutamate-meso-2,6-diaminoheptanedioate + H2O -> Meso-2,6-Diaminoheptanedioate + L-alanine-D-glutamate in the cytosol. L-alanyl-gamma-D-glutamyl-meso-diaminopimelate hydrolase, encoded by UMNK88_1662. MetaNetX MNXR101002.
- L-alanine-D-glutamate <-> L-alanine-L-glutamate in the cytosol. L-alanyl-gamma-glutamate epimerase (EC 5.1.1.20), encoded by UMNK88_1663. Rhea 28394, 28395; KEGG R10938; MetaNetX MNXR95690.
- L-alanine-L-glutamate + H2O -> L-Alanine + L-Glutamate in the cytosol. L-alanyl-gamma-L-glutamate peptidase (EC 3.4.13.18), encoded by pepD. Rhea 29336, 29337; MetaNetX MNXR101011.
- L-alanine-D-glutamate-meso-2,6-diaminoheptanedioate + ATP + UDP-N-acetylmuramate -> ADP + H+ + Phosphate + UDP-N-acetylmuramoyl-L-alanyl-D-gamma-glutamyl-meso-2,6-diaminopimelate in the cytosol. UDP-N-acetylmuramate:L-alanyl-gamma-D-glutamyl-meso-diaminopimelate ligase, encoded by mpl. MetaNetX MNXR143440.
- N-Acetyl-D-glucosamine(anhydrous)N-Acetylmuramic acid [periplasm] + H+ [periplasm] -> N-Acetyl-D-glucosamine(anhydrous)N-Acetylmuramic acid [cytosol] + H+ [cytosol]. GlcNAc-anhMurNAc transport in via proton symport (periplasm), encoded by UMNK88_483. MetaNetX MNXR95555.
- N-Acetyl-D-glucosamine(anhydrous)N-Acetylmuramic acid + H2O -> N-Acetyl-D-glucosamine + 1,6-anhydrous-N-Acetylmuramate in the cytosol. N-Acetyl-D-glucosamine(anhydrous)N-Acetylmuramyl beta -1,4-N-acetylglucosaminidase, encoded by UMNK88_1378. MetaNetX MNXR95550.
- N-Acetyl-D-glucosamine + ATP -> N-Acetyl-D-glucosamine 6-phosphate + ADP + H+ in the cytosol. N-acetylglucosamine kinase (EC 2.7.1.59), encoded by UMNK88_1390. Rhea 17420, 17418; KEGG R01201; MetaNetX MNXR95249.
- 1,6-anhydrous-N-Acetylmuramate + ATP + H2O -> N-acetylmuramate 6-phosphate + ADP + H+ in the cytosol. 1,6-anhydrous-N-Acetylmuramate kinase, encoded by UMNK88_2100. MetaNetX MNXR95840.
- N-Acetyl-D-glucosamine(anhydrous)N-Acetylmuramyl-tripeptide [periplasm] + H+ [periplasm] -> N-Acetyl-D-glucosamine(anhydrous)N-Acetylmuramyl-tripeptide [cytosol] + H+ [cytosol]. GlcNAc-anhMurNAc tripeptide transport in via proton symport (periplasm), encoded by UMNK88_483. MetaNetX MNXR95545.
- N-Acetyl-D-glucosamine(anhydrous)N-Acetylmuramyl-tripeptide + H2O -> L-alanine-D-glutamate-meso-2,6-diaminoheptanedioate + N-Acetyl-D-glucosamine(anhydrous)N-Acetylmuramic acid in the cytosol. N-Acetyl-D-glucosamine(anhydrous)N-Acetylmuramyl-tripeptide amidase, encoded by UMNK88_108. MetaNetX MNXR95543.
- N-Acetyl-D-glucosamine(anhydrous)N-Acetylmuramyl-tripeptide + H2O -> N-Acetyl-D-glucosamine + 1,6-anhydrous-N-Acetylmuramyl-tripeptide in the cytosol. N-Acetyl-D-glucosamine(anhydrous)N-Acetylmuramyl-tripeptide beta -1,4-N-acetylglucosaminidase, encoded by UMNK88_1378. MetaNetX MNXR95544.
- 1,6-anhydrous-N-Acetylmuramyl-tripeptide + H2O -> L-alanine-D-glutamate-meso-2,6-diaminoheptanedioate + 1,6-anhydrous-N-Acetylmuramate in the cytosol. Anhydrous-N-Acetylmuramyl-tripeptide amidase, encoded by UMNK88_108. MetaNetX MNXR95792.
- N-Acetyl-D-glucosamine(anhydrous)N-Acetylmuramyl-tetrapeptide + H2O -> L-alanine-D-glutamate-meso-2,6-diaminoheptanedioate-D-alanine + N-Acetyl-D-glucosamine(anhydrous)N-Acetylmuramic acid in the periplasm. N-Acetyl-D-glucosamine(anhydrous)N-Acetylmuramyl-tetrapeptide amidase (periplasm), encoded by UMNK88_3038 or UMNK88_3501 or UMNK88_5107. MetaNetX MNXR95546.
- L-alanine-D-glutamate-meso-2,6-diaminoheptanedioate-D-alanine + H2O -> L-alanine-D-glutamate-meso-2,6-diaminoheptanedioate + D-Alanine in the periplasm. Tetrapeptide L,D-carboxypeptidase (periplasm), no gene assigned. MetaNetX MNXR95049.
- L-alanine-D-glutamate-meso-2,6-diaminoheptanedioate-D-alanine [periplasm] + ATP [cytosol] + H2O [cytosol] -> L-alanine-D-glutamate-meso-2,6-diaminoheptanedioate-D-alanine [cytosol] + ADP [cytosol] + H+ [cytosol] + Phosphate [cytosol]. Tetrapeptide (LalaDgluMdapDala) transport via ABC system (periplasm), encoded by UMNK88_1563 and UMNK88_1564 and UMNK88_1565 and UMNK88_1566 and UMNK88_1567. MetaNetX MNXR95050.
- L-alanine-D-glutamate-meso-2,6-diaminoheptanedioate-D-alanine + H2O -> L-alanine-D-glutamate-meso-2,6-diaminoheptanedioate + D-Alanine in the cytosol. Tetrapeptide L,D-carboxypeptidase, encoded by UMNK88_1506. MetaNetX MNXR95049.
- L-alanine-D-glutamate-meso-2,6-diaminoheptanedioate-D-alanine + ATP + UDP-N-acetylmuramate -> ADP + H+ + Phosphate + UDP-N-acetylmuramoyl-L-alanyl-D-gamma-glutamyl-meso-2,6-diaminopimelate-D-alanine in the cytosol. UDP-N-acetylmuramate:L-alanyl-gamma-D-glutamyl-meso-diaminopimelate-D-alanine ligase, encoded by mpl. MetaNetX MNXR143441.
- H2O + UDP-N-acetylmuramoyl-L-alanyl-D-gamma-glutamyl-meso-2,6-diaminopimelate-D-alanine -> D-Alanine + UDP-N-acetylmuramoyl-L-alanyl-D-gamma-glutamyl-meso-2,6-diaminopimelate in the cytosol. UDP-N-acetylmuramoyl-L-alanyl-D-gamma-glutamyl-meso-2,6-diaminopimelate-D-alanine L,D-carboxypeptidase, encoded by UMNK88_1506. MetaNetX MNXR105116.
- N-Acetyl-D-glucosamine(anhydrous)N-Acetylmuramyl-tetrapeptide + H2O -> D-Alanine + N-Acetyl-D-glucosamine(anhydrous)N-Acetylmuramyl-tripeptide in the periplasm. N-Acetyl-D-glucosamine(anhydrous)N-Acetylmuramyl-tetrapeptide L,D-carboxypeptidase (periplasmic), no gene assigned. MetaNetX MNXR95547.
- N-Acetyl-D-glucosamine(anhydrous)N-Acetylmuramyl-tetrapeptide [periplasm] + H+ [periplasm] -> N-Acetyl-D-glucosamine(anhydrous)N-Acetylmuramyl-tetrapeptide [cytosol] + H+ [cytosol]. GlcNAc-anhMurNAc tetrapeptide transport in via proton symport (periplasm), encoded by UMNK88_483. MetaNetX MNXR95549.
- N-Acetyl-D-glucosamine(anhydrous)N-Acetylmuramyl-tetrapeptide + H2O -> L-alanine-D-glutamate-meso-2,6-diaminoheptanedioate-D-alanine + N-Acetyl-D-glucosamine(anhydrous)N-Acetylmuramic acid in the cytosol. N-Acetyl-D-glucosamine(anhydrous)N-Acetylmuramyl-tetrapeptide amidase, encoded by UMNK88_108. MetaNetX MNXR95546.
- N-Acetyl-D-glucosamine(anhydrous)N-Acetylmuramyl-tetrapeptide + H2O -> D-Alanine + N-Acetyl-D-glucosamine(anhydrous)N-Acetylmuramyl-tripeptide in the cytosol. N-Acetyl-D-glucosamine(anhydrous)N-Acetylmuramyl-tetrapeptide L,D-carboxypeptidase, encoded by UMNK88_1506. MetaNetX MNXR95547.
- N-Acetyl-D-glucosamine(anhydrous)N-Acetylmuramyl-tetrapeptide + H2O -> N-Acetyl-D-glucosamine + 1,6-anhydrous-N-Acetylmuramyl-tetrapeptide in the cytosol. N-Acetyl-D-glucosamine(anhydrous)N-Acetylmuramyl-tetrapeptide beta -1,4-N-acetylglucosaminidase, encoded by UMNK88_1378. MetaNetX MNXR95548.
- 1,6-anhydrous-N-Acetylmuramyl-tetrapeptide + H2O -> L-alanine-D-glutamate-meso-2,6-diaminoheptanedioate-D-alanine + 1,6-anhydrous-N-Acetylmuramate in the cytosol. Anhydrous-N-Acetylmuramyl-tetrapeptide amidase, encoded by UMNK88_108. MetaNetX MNXR95793.
- 1,6-anhydrous-N-Acetylmuramyl-tetrapeptide + H2O -> D-Alanine + 1,6-anhydrous-N-Acetylmuramyl-tripeptide in the cytosol. Anhydrous-N-Acetylmuramyl-tetrapeptide L,D-carboxypeptidase, encoded by UMNK88_1506. MetaNetX MNXR95794.
- H2O + Two disacharide linked murein units, pentapeptide crosslinked tetrapeptide (A2pm->D-ala) (middle of chain) -> Two linked disacharide pentapeptide and tetrapeptide murein units (uncrosslinked, middle of chain) in the periplasm. Murein D,D-endopeptidase (murein5px4p) (periplasm), encoded by dacB or UMNK88_2881 or UMNK88_2678. MetaNetX MNXR101436.
- H2O + Three disacharide linked murein units (tetrapeptide crosslinked tetrapeptide (A2pm->D-ala) & tetrapeptide corsslinked tetrapeptide (A2pm->D-ala)) (middle of chain) -> Three disacharide linked murein units (tetrapeptide crosslinked tetrapeptide (A2pm->D-ala), one uncrosslinked tetrapaptide) (middle of chain) in the periplasm. Murein D,D-endopeptidase (murein4px4px4p) (periplasm), encoded by dacB or UMNK88_2881 or UMNK88_2678. MetaNetX MNXR143211.
- Three disacharide linked murein units (tetrapeptide crosslinked tetrapeptide (A2pm->D-ala), one uncrosslinked tetrapaptide) (middle of chain) -> N-Acetyl-D-glucosamine(anhydrous)N-Acetylmuramyl-tetrapeptide + Two disacharide linked murein units, tetrapeptide corsslinked tetrapeptide (A2pm->D-ala) (middle of chain) in the periplasm. Murein lytic transglycosylase (murein4px4p4p) (periplasm), encoded by mltB or UMNK88_1507 or UMNK88_3661 or UMNK88_3212 or UMNK88_5311 or UMNK88_3498. MetaNetX MNXR143248.
- H2O + Two disacharide linked murein units, tetrapeptide corsslinked tetrapeptide (A2pm->D-ala) (middle of chain) -> Two linked disacharide tetrapeptide murein units (uncrosslinked, middle of chain) in the periplasm. Murein D,D-endopeptidase (murein4px4p) (periplasm), encoded by dacB or UMNK88_2881 or UMNK88_2678. MetaNetX MNXR143210.
- Two linked disacharide tetrapeptide murein units (uncrosslinked, middle of chain) -> 2 N-Acetyl-D-glucosamine(anhydrous)N-Acetylmuramyl-tetrapeptide in the periplasm. Murein lytic transglycosylase (murein4p4p) (periplasm), encoded by UMNK88_3212 or UMNK88_3661 or UMNK88_5311 or UMNK88_3498 or mltB or UMNK88_1507. MetaNetX MNXR143245.
- H2O + Two disacharide linked murein units, tripeptide crosslinked tripeptide (A2pm->A2pm) (middle of chain) -> Two linked disacharide tripeptide murein units (uncrosslinked, middle of chain) in the periplasm. Murein L,D-endopeptidase (murein3px3p) (periplasm), no gene assigned. MetaNetX MNXR143242.
- Two linked disacharide tripeptide murein units (uncrosslinked, middle of chain) -> 2 N-Acetyl-D-glucosamine(anhydrous)N-Acetylmuramyl-tripeptide in the periplasm. Murein lytic transglycosylase (murein3p3p) (periplasm), encoded by UMNK88_1507 or UMNK88_3661 or UMNK88_3212 or UMNK88_5311 or UMNK88_3498 or mltB. MetaNetX MNXR143247.
- H2O + Two disacharide linked murein units, pentapeptide corsslinked tripeptide (A2pm->A2pm) (middle of chain) -> Two linked disacharide pentapeptide and tripeptide murein units (uncrosslinked, middle of chain) in the periplasm. Murein L,D-endopeptidase (murein5px3p) (periplasm), no gene assigned. MetaNetX MNXR143243.

Genes: UMNK88_1667, UMNK88_1564, UMNK88_1565, UMNK88_1566, UMNK88_1567, UMNK88_1506, UMNK88_1563, UMNK88_1390, UMNK88_1893, UMNK88_1663, UMNK88_2100, UMNK88_108, UMNK88_3038, UMNK88_3501, UMNK88_5107, UMNK88_1378, UMNK88_483, UMNK88_1662, dacB, UMNK88_2881, UMNK88_2678, UMNK88_3212, UMNK88_3661, UMNK88_5311, UMNK88_3498, mltB, UMNK88_1507, pepD, mpl